Organism: Psychromonas sp. CNPT3
Source: RegPrecise 3
Regulator type: Transcription factor
Regulation mode: repressor
Size: 3 genes in 2 operons
Method: comparative genomics reconstruction; positions are relative to the first gene's start codon

Regulated operons:
- nagE. Site: TTAATACACAGCGTAAATTAA at -257 (score 5.1). Genes: nagE (PCNPT3_12867): PTS system, N-acetylglucosamine-specific IIA component (EC 2.7.1.69) / PTS system, N-acetylglucosamine-specific IIB component (EC 2.7.1.69) / PTS system, N-acetylglucosamine-specific IIC component (EC 2.7.1.69).
- nagB-nagA. Site: TTAATTTACGCTGTGTATTAA at -52 (score 5.1). Genes: nagB (PCNPT3_12872): Glucosamine-6-phosphate deaminase (EC 3.5.99.6); nagA (PCNPT3_12877): N-acetylglucosamine-6-phosphate deacetylase (EC 3.5.1.25).

Regulon: NagC regulon
Biological process: N-acetylglucosamine utilization
Effector: N-acetylglucosamine-6-phosphate
Regulator family: ROK
Regulator locus tag: PCNPT3_12882
Regulog: NagC - Psychromonadaceae/Aeromonadales
